New, potential drugs targeting mainly immune cells, adapted and modified from Michalak
Autoimmune hemolytic anemia: current knowledge and perspectives. Sylwia Sulimiera Michalak, et al. Immun Ageing. 2020;17:38. PMC7677104, F5

New, potential drugs targeting mainly immune cells, adapted and modified from Michalak []. BTK - Bruton’s tyrosine kinase, CD - cluster of differentiation - cell surface antigen, FcRn - neonatal crystallizable fragment of the receptor, IL 2 - interleukin 2, IL 2R - interleukin 2 receptor, mTOR - mammalian target of rapamycin kinase, PI3K - hosphatidylinositol 3-kinase, PI3K/AKT - intracellular signaling pathway, SYK - spleen tyrosine kinase, SYNT001 - monoclonal antibody (Orilanolimab)

Candidate Homo sapiens genes, from OCR of the figure and alias matching: SYK, MTOR, CD52, BTK, IL2, CD38
